Possible Homo sapiens genes, matched automatically to the figure's text: TRAF2, SMAD2, SMAD3, ATF2, ELK1, MMP2, MMP9

Caption: Schematic diagram of MAPK signaling pathway
Paper: Mechanism and research progress of MAPK signaling pathway in myocardial fibrosis. Jinqiao Wu, et al. Front Cardiovasc Med. 2025 Nov 21;12(NA). PMC12678242, F1
Pathway figure: Mechanism and research progress of MAPK signaling pathway in myocardial fibrosis
